Reaction catalysed:
- 2-deoxy-D-gluconate + NAD(+) = 3-dehydro-2-deoxy-D-gluconate + NADH + H(+)
Rhea reactions: 2-deoxy-D-gluconate + NAD(+) = 3-dehydro-2-deoxy-D-gluconate + NADH + H(+) (RHEA:12160)

This is EC 1.1.1.125, 2-deoxy-D-gluconate 3-dehydrogenase.
Other names: 2-deoxygluconate dehydrogenase
Class: Oxidoreductases (EC 1.-.-.-) > Acting on the CH-OH group of donors (EC 1.1.-.-) > With NAD(+) or NADP(+) as acceptor (EC 1.1.1.-)
